BAT1, branched-chain-amino-acid transaminase BAT1 (Saccharomyces cerevisiae S288c)
============================================================

Lipid-related gene in the LIPID MAPS Proteome Database (LMP006861). Gene ID 856615. UniProt P38891.

Synonyms: ECA39; TWT1
EC Number: 2.6.1.42
Catalytic Activity: L-isoleucine + 2-oxoglutarate = (S)-3-methyl- 2-oxopentanoate + L-glutamate.
Catalytic Activity: L-leucine + 2-oxoglutarate = 4-methyl-2- oxopentanoate + L-glutamate.
Catalytic Activity: L-valine + 2-oxoglutarate = 3-methyl-2- oxobutanoate + L-glutamate.
Cofactor: Name=pyridoxal 5'-phosphate; Xref=ChEBI:CHEBI:597326;
Function: Involved in the biosynthesis of the branched chain amino acids leucine, isoleucine, and valine. Catalyzes the formation of methionine from 2-keto-4-methylthiobutyrate (KMTB) in the methionine salvage pathway primarily using branched chain amino acids (leucine, isoleucine, and valine) as the amino donors. Appears to be involved in the regulation of the transition from G1 to S phase in the cell cycle. High copy suppressor of a temperature-sensitive mutation in the ABC transporter, ATM1
Function: Involved in the biosynthesis of the branched chain amino acids leucine, isoleucine, and valine. Catalyzes the formation of methionine from 2-keto-4-methylthiobutyrate (KMTB) in the methionine salvage pathway primarily using branched chain amino acids (leucine, isoleucine, and valine) as the amino donors. Appears to be involved in the regulation of the transition from G1 to S phase in the cell cycle. High copy suppressor of a temperature-sensitive mutation in the ABC transporter, ATM1. {ECO:0000269 PubMed:18625006, ECO:0000269 PubMed:21267457}.
Induction: Mainly expressed on ammonium-glucose exponential cultures (biosynthetic conditions), and repressed in the presence of leucine, isoleucine or valine
Induction: Mainly expressed on ammonium-glucose exponential cultures (biosynthetic conditions), and repressed in the presence of leucine, isoleucine or valine. {ECO:0000269 PubMed:21267457}.
Pathway: Amino-acid biosynthesis; L-isoleucine biosynthesis; L- isoleucine from 2-oxobutanoate: step 4/4.
Pathway: Amino-acid biosynthesis; L-leucine biosynthesis; L- leucine from 3-methyl-2-oxobutanoate: step 4/4.
Pathway: Amino-acid biosynthesis; L-methionine biosynthesis via salvage pathway; L-methionine from S-methyl-5-thio-alpha-D-ribose 1-phosphate: step 6/6.
Pathway: Amino-acid biosynthesis; L-valine biosynthesis; L-valine from pyruvate: step 4/4.
Similarity: Belongs to the class-IV pyridoxal-phosphate-dependent aminotransferase family
Similarity: Belongs to the class-IV pyridoxal-phosphate-dependent aminotransferase family. {ECO:0000305}.
Subcellular Location: Mitochondrion matrix .
Subcellular Location: Mitochondrion matrix {ECO:0000269 PubMed:21267457}.
KEGG pathways: 2-Oxocarboxylic acid metabolism; Biosynthesis of amino acids; Biosynthesis of secondary metabolites; Isoleucine biosynthesis, threonine => 2-oxobutanoate => isoleucine; Metabolic pathways; Pantothenate and CoA biosynthesis; Valine/isoleucine biosynthesis, pyruvate => valine / 2-oxobutanoate => isoleucine; Valine, leucine and isoleucine biosynthesis; Valine, leucine and isoleucine degradation
BioCyc pathways: isoleucine biosynthesis; isoleucine degradation; isoleucine degradation II; leucine biosynthesis; leucine degradation; leucine degradation III; superpathway of leucine, valine, and isoleucine biosynthesis; valine biosynthesis; valine degradation; valine degradation II
Reactome pathways: Branched-chain amino acid catabolism; Metabolism; Metabolism of amino acids and derivatives
GO function: branched-chain-amino-acid transaminase activity (IDA); L-isoleucine transaminase activity (IEA); L-leucine transaminase activity (IEA); L-valine transaminase activity (IEA)
GO process: branched-chain amino acid biosynthetic process (IDA); branched-chain amino acid catabolic process (IMP); cellular response to UV (IMP); isoleucine biosynthetic process (IEA); leucine biosynthetic process (IEA); L-methionine biosynthetic process from methylthioadenosine (IEA); mitotic G1 DNA damage checkpoint (IMP); valine biosynthetic process (IEA)
GO component: mitochondrial matrix (IDA)
Domains: Aminotransferase, class IV; Aminotransferase, class IV, conserved site; Branched-chain amino acid aminotransferase II